4-nitrophenol 2-monooxygenase
KEGG ortholog K29135
Symbol: nphA1
EC: 1.14.13.29

Reactions catalysed
4-Nitrophenol + Oxygen + NADH + H+ <=> 4-Nitrocatechol + NAD+ + H2O (R03023)

Pathways
Aminobenzoate degradation (map00627)
Microbial metabolism in diverse environments (map01120)

Functional classification
Enzymes > 1. Oxidoreductases > 1.14  Acting on paired donors, with incorporation or reduction of molecular oxygen > 1.14.13  With NADH or NADPH as one donor, and incorporation of one atom of oxygen into the other donor > 1.14.13.29  4-nitrophenol 2-monooxygenase

Cross-references
COG: COG2368
GO: 0018601

References
Takeo M et al. Mechanism of 4-nitrophenol oxidation in Rhodococcus sp. Strain PN1: characterization of the two-component 4-nitrophenol hydroxylase and regulation of  its expression. J Bacteriol 190:7367-74 (2008) doi:10.1128/JB.00742-08
